iAF1260b: Cofactor and Prosthetic Group Metabolism
Organism: Escherichia coli str. K-12 substr. MG1655
1 reaction and 3 genes.
The model file names no subsystems; reactions are grouped by the subsystem or pathway that their identifiers have in BiGG, VMH, KEGG or MetaCyc, so a group may be only a fragment of its pathway.

1. Hydrogen peroxide reductase (thioredoxin) (THIORDXi), EC 1.11.1.15, 1.11.1.16
   Hydrogen peroxide + Reduced thioredoxin -> 2 H2O + Oxidized thioredoxin  (cytosol)
   Genes: (bcp [b2480] and trxA [b3781]) or (trxC [b2582] and bcp [b2480])
   MetaNetX MNXR104815

Genes: bcp, trxA, trxC